MNXR135191: D-Lysine:2-oxoglutarate aminotransferase

Reaction: D-lysine + 2-oxoglutarate = a D-alpha-amino acid + 6-amino-2-oxohexanoate
Not balanced or not checked.
EC numbers: 2.6.1.21 (D-amino-acid transaminase)

The same reaction in each source database:
- ModelSEED rxn06264 (D-Lysine:2-oxoglutarate aminotransferase): 2-Oxoglutarate + D-Lysine = 2-Oxo-6-aminocaproate + D-Amino acid
